MNXR137259: Glutaminyl-tRNA synthetase

Reaction: diphosphate (MNXM11) + AMP (MNXM728294) + Gln-tRNA(Gln) (MNXM741207) = L-glutamine (MNXM37) + ATP (MNXM3)
Not balanced or not checked.
Compounds:
- diphosphate (MNXM11; chebi:33019), HO7P2, charge -3, SMILES [H]OP(=O)([O-])OP(=O)([O-])[O-]
- AMP (MNXM728294; chebi:456215), C10H12N5O7P, charge -2, SMILES NC1=NC=NC2=C1N=CN2[C@@H]1O[C@H](COP(=O)([O-])[O-])[C@@H](O)[C@H]1O
- Gln-tRNA(Gln) (MNXM741207; seedM:cpd12060)
- L-glutamine (MNXM37; chebi:58359), C5H10N2O3, charge 0, SMILES NC(=O)CC[C@H]([NH3+])C(=O)[O-]
- ATP (MNXM3; chebi:30616), C10H12N5O13P3, charge -4, SMILES NC1=NC=NC2=C1N=CN2[C@@H]1O[C@H](COP(=O)([O-])OP(=O)([O-])OP(=O)([O-])[O-])[C@@H](O)[C@H]1O

The same reaction in each source database:
- ModelSEED rxn12982 (Glutaminyl-tRNA synthetase; GLN4): ATP + L-Glutamine = PPi + AMP + Gln-tRNA(Gln)
